3,4-Bis(7-chloroindol-3-yl)pyrrole-2,5-dicarboxylate
KEGG compound C19698
Also called: Dichlorochromopyrrolate

Properties
  Formula: C22H13Cl2N3O4
  Exact mass: 453.0283
  Mol weight: 454.26

Reactions
  4 2-Imino-3-(7-chloroindol-3-yl)propanoate + Oxygen <=> 2 3,4-Bis(7-chloroindol-3-yl)pyrrole-2,5-dicarboxylate + 2 Ammonia + 2 H2O (R09566, EC 1.21.98.2)
  3,4-Bis(7-chloroindol-3-yl)pyrrole-2,5-dicarboxylate + 4 Oxygen + 4 NADH + 4 H+ <=> Dichloroarcyriaflavin A + 2 CO2 + 6 H2O + 4 NAD+ (R09567, EC 1.13.12.17)

Pathways
  Staurosporine biosynthesis (map00404)
  Metabolic pathways (map01100)
  Biosynthesis of secondary metabolites (map01110)

Modules
  Rebeccamycin biosynthesis, tryptophan => rebeccamycin (M00789)

Cross-references
  PubChem: 135626166
  PDB-CCD: 2CC[PDBj]
